HBZ (Homo sapiens): relations recorded in Comparative Toxicogenomics Database

HBZ is affected by 2,4,6-tribromophenol [PMID 31675489]; 2,4-dibromophenyl 2,4,6-tribromophenyl ether [PMID 31675489]; 3,3',5,5'-tetrabromobisphenol A [PMID 31675489]; T-2 toxin [PMID 34581912]; aflatoxin B1 [PMID 30157460]; benzo[a]pyrene [PMID 27901495]; butyric acid [PMID 34581912]; decabromodiphenyl ether [PMID 31675489]; entinostat [PMID 27188386]; hydralazine [PMID 17183730]; hydrogen peroxide [PMID 34581912]; valproic acid [PMID 17183730, 29154799].